Set: LEE_FLU_WT_UP
Species: Arabidopsis thaliana
Database: PlantGSEA
Description: Up-regulated at least 2-fold in flu versus wild type, ex1/flu versus wild type, ex2/flu versus wild type, and ex1/ex2/flu versus wild type (Data Set 1 PubmedID:17540731)
Collection: Literature

Genes (344):
AT3G10720, AT3G16175, PUB29, AR781, AT4G15680, ACHT5, JAZ5, AT3G57450, AT3G19030, AT3G59080, HSFB2A, COBL8, EXO70B1, LYK5, AT5G17000, DREB26, AT5G16110, ERF104, AT1G64700, IGMT3, BCE2, BT2, COR27, AT5G48540, AT1G19020,
SIB1, AT5G08600, AT5G62570, CAD1, scpl31, AT4G33960, AT5G28630, PDF1.2b, JAZ1, AT1G63750, AT4G36500, AT4G34150, DYL1, AT2G25735, AT3G02840, GATL10, RABA4C, WRKY46, AT2G26190, WRKY22, TCH4, UGT75B1, AT2G32030, ATL6, CMPG1,
AT1G67530, RHA3B, AGP1, EXO70H7, HSPRO2, ERD5, PYL5, AT4G05070, AT1G70420, XTH18, PSY1, AT3G54500, GRX480, ERF-1, ATL2, STP11, GA2OX2, AT5G52760, AT5G22920, AT5G35480, APK2A, AT1G02660, UGT73C6, WRKY6, RAV2,
AT1G43000, DR4, NAC062, CRK10, WRKY11, ARLA1C, WRI4, AT5G17350, DIN10, AT3G25600, AT1G72940, TDR1, WRKY18, AT3G10930, AT1G11050, PUB23, SAUR63, AT1G66500, ZCF37, BAP1, AKINBETA1, AT5G64870, RDUF2, AT3G46600, AT1G42980,
BCS1, AT1G05575, MYB77, AT3G62950, CML23, AT5G09800, AT5G62280, CPK32, PUP14, AT4G24380, AT1G44830, RDUF1, OPR2, AT3G56880, HAT1, CPK28, CBP60G, LBD37, AT1G32920, AT1G25400, AT2G20870, NUDT21, PUP18, PP2-A5, PP2-A13,
AT1G54740, CML37, AT1G72060, CMPG2, ZAT6, UGT73B1, DIC2, AT5G03380, ACR9, AT1G68330, AT3G57020, ATG8E, LECRKA4.1, AT2G32150, AT2G36950, AT3G01830, GLTP3, AT5G59450, MKK9, AT2G32210, AT5G40540, AT1G76600, ZF3, TPS9, AT2G05540,
IAGLU, AT1G55450, AT3G16700, MCCA, ARF12, PTI1-4, LOX4, AT3G15450, AT4G17250, PFA-DSP3, DOF1, AT4G24160, RMA1, AT4G29780, BCAT-2, AT4G39670, AT5G14730, AT2G30020, AT1G69910, WRKY48, AT5G46710, RAV1, AOC3, AT1G19380, AT5G12940,
AT4G13180, ASN1, ZF2, ARL, UCP5, AT1G66090, AT1G07520, AT3G44190, CAMBP25, SCL13, AT1G77640, AT1G22190, BT5, AGP20, AT5G16200, AT2G24600, APR3, PBP1, AT3G07590, VSP1, WRKY15, AT2G41640, AT3G46110, RUP1, UGT84A2,
AT5G41100, AT1G60740, AT5G66070, AT3G55840, AT1G69890, PMT6, AT4G33980, AT2G36220, MYB51, J8, CZF1, AT1G17990, AT2G27830, AT2G07707, PGSIP7, AT4G01870, AT5G54720, AT1G63480, AT4G02200, RRTF1, WRKY30, AT2G32020, NAC032, ATPMEPCRB, AT1G35210,
AT1G24140, MPK3, MC8, AT5G52750, DIN4, AT3G06890, AT4G38940, ATCTH, AT5G65300, BON1, SEN1, AT3G18560, AT5G51190, AT1G19970, CAF1b, AT1G17860, ATAF1, AAP5, BZO2H3, AT1G66080, STP12, NUDT7, AT5G53830, DREB2A, AT3G10020,
AT1G78410, AT2G19440, MYBL2, AT3G46020, AT5G41740, ERF2, RHL41, SZF1, AT1G76360, AT3G49790, AT5G19120, GSTU7, STZ, AT4G37290, TPS8, AT1G49170, CML38, TCH2, AT5G48655, GSTU1, ATA20, CNI1, CP1, AT5G66650, MPS1,
AT1G63720, RBOHD, AT3G22060, AT5G46910, CYP707A3, AT2G41890, PHI-1, SERAT2;1, AT4G02410, WRKY53, AT5G56100, bZIP1, AT2G29670, AT2G20670, AT3G09540, WRKY26, WRKY40, AT3G28500, AT5G61590, PAP1, AT5G05300, FC1, FBS2, ETT, AT1G68110,
AT3G60290, IVD, AT5G39670, AT1G58420, AT2G39650, GA2OX6, CAF1a, TH8, RHA2B, AT4G26400, THI2.1, XTH19, TET8, AT5G12010, UGT73B5, AT5G25170, S6K2, AT2G28400, HSF A4A, MAPKKK14, AT2G17880, AT1G23710, AT2G32190, AT1G72900, AT3G49160,
AT1G72920, UGT73B2, MKS1, PDF1.2, WRKY33, ACS6, AT3G11210, ORA59, FBS1, CYP81F2, NADK1, WSD1, AT1G20823, AT4G27280, AT1G59910, AT3G04640, IGMT2, NAC102, CRK11
